metolachlor
Danio rerio, Comparative Toxicogenomics Database, MeSH C051786

Metolachlor results in increased expression of mRNA:
- anxa5a, pbx1a (PMID 33396161)

Metolachlor results in decreased expression of mRNA:
- acta2 (PMID 33396161)

Interactions in context:
- metolachlor inhibits the reaction [[6-fluorotestosterone co-treated with Norgestrel] binds to and results in increased activity of AR protein] (PMID 33049310)
- metolachlor binds to and results in decreased activity of ESR1 protein (PMID 33049310)
- metolachlor binds to and results in increased activity of ESR2B protein (PMID 33049310)

Effects on cell and tissue processes:
- metolachlor affects embryo development, in Embryo, Nonmammalian (PMID 33396161)
- metolachlor results in decreased hatching, in Embryo, Nonmammalian (PMID 33396161)
- metolachlor affects larval locomotory behavior, in Embryo, Nonmammalian (PMID 33396161)
- metolachlor affects swim bladder development, in Embryo, Nonmammalian (PMID 33396161)
